Reactions with no subsystem in Dolosigranulum pigrum (part 5 of 7)
Subsystem of iDPM21RW: Model of Dolosigranulum pigrum 83VPs KB5 (BioModels MODEL2012220003), a genome-scale metabolic model of Dolosigranulum pigrum. It holds 1032 reactions and 418 genes.

559. L-arabinose transport via proton symport (periplasm)
   L-Arabinose [periplasm] + H+ [periplasm] <=> L-Arabinose [cytosol] + H+ [cytosol]

560. L-arabinose transport via ABC system (periplasm), EC 3.6.3.17
   ATP [cytosol] + H2O [cytosol] + L-Arabinose [periplasm] => ADP [cytosol] + L-Arabinose [cytosol] + H+ [cytosol] + Phosphate [cytosol]
   Genes: WP_143333241.1

561. Arbutin transport via PEPPyr PTS
   Phosphoenolpyruvate [cytosol] + Arbutin [extracellular space] => Arbutin 6-phosphate [cytosol] + Pyruvate [cytosol]
   Genes: WP_004635730.1 and WP_143333576.1

562. L-arginine transport via ABC system, EC 3.6.3.21
   ATP [cytosol] + H2O [cytosol] + L-Arginine [extracellular space] => ADP [cytosol] + L-Arginine [cytosol] + H+ [cytosol] + Phosphate [cytosol]
   Genes: WP_143333308.1 or WP_143333763.1

563. Arginine/agmatine antiport (periplasm)
   Agmatine [cytosol] + L-Arginine [periplasm] <=> L-Arginine [cytosol] + Agmatine [periplasm]

564. Agmatine/putrescine antiporter (periplasm)
   Putrescine [cytosol] + Agmatine [periplasm] <=> Agmatine [cytosol] + Putrescine [periplasm]

565. Putrescine transport via ABC system (periplasm), EC 3.6.3.31
   ATP [cytosol] + H2O [cytosol] + Putrescine [periplasm] => ADP [cytosol] + H+ [cytosol] + Phosphate [cytosol] + Putrescine [cytosol]
   Genes: WP_111950235.1 or WP_111951609.1 or WP_143333450.1

566. Arginine/ornithine antiporter (periplasm)
   Ornithine [cytosol] + L-Arginine [periplasm] <=> L-Arginine [cytosol] + Ornithine [periplasm]

567. L-Arginine:tRNA(Arg) ligase (AMP-forming), EC 6.1.1.19
   TRNA(Arg) + ATP + L-Arginine => L-Arginyl-tRNA(Arg) + AMP + Diphosphate  (cytosol)
   Genes: WP_004634671.1

568. Ornithine transport via ABC system (periplasm), EC 3.6.3.21
   ATP [cytosol] + H2O [cytosol] + Ornithine [periplasm] => ADP [cytosol] + H+ [cytosol] + Ornithine [cytosol] + Phosphate [cytosol]
   Genes: WP_143333308.1 or WP_143333763.1

569. Ornithine transport via diffusion
   Ornithine [extracellular space] <=> Ornithine [cytosol]

570. L-arginine transport via diffusion (extracellular to periplasm)
   L-Arginine [extracellular space] <=> L-Arginine [periplasm]

571. L-arginine transport via ABC system (periplasm), EC 3.6.3.21
   ATP [cytosol] + H2O [cytosol] + L-Arginine [periplasm] => ADP [cytosol] + L-Arginine [cytosol] + H+ [cytosol] + Phosphate [cytosol]
   Genes: WP_143333308.1 or WP_143333763.1

572. Arsenate transporter (extracellular to periplasm)
   Arsenate [extracellular space] <=> Arsenate [periplasm]

573. Arsenate reversible transport via symport (periplasm)
   H+ [periplasm] + Arsenate [periplasm] <=> Arsenate [cytosol] + H+ [cytosol]

574. L-aspartate transport via ABC system, EC 3.6.3.21
   ATP [cytosol] + H2O [cytosol] + L-Aspartate [extracellular space] => ADP [cytosol] + L-Aspartate [cytosol] + H+ [cytosol] + Phosphate [cytosol]
   Genes: WP_112789848.1

575. Phosphoribosylaminoimidazolesuccinocarboxamide synthase, EC 6.3.2.6
   5-amino-1-(5-phospho-D-ribosyl)imidazole-4-carboxylate + L-Aspartate + ATP => (S)-2-[5-Amino-1-(5-phospho-D-ribosyl)imidazole-4-carboxamido]succinate + ADP + H+ + Phosphate  (cytosol)

576. Adenylosuccinate lyase, EC 4.3.2.2
   (S)-2-[5-Amino-1-(5-phospho-D-ribosyl)imidazole-4-carboxamido]succinate <=> 5-Amino-1-(5-Phospho-D-ribosyl)imidazole-4-carboxamide + Fumarate  (cytosol)
   Genes: WP_143332966.1

577. Fumarate reversible transport via symport
   Fumarate [extracellular space] + H+ [extracellular space] <=> Fumarate [cytosol] + H+ [cytosol]

578. Aspartate Racemase, EC 5.1.1.13
   D-Aspartate <=> L-Aspartate  (cytosol)
   Genes: WP_004635098.1

579. L-Aspartate:tRNA(Asp) ligase (AMP-forming), EC 6.1.1.12, 6.1.1.23
   TRNA(Asp) + ATP + L-Aspartate => L-Aspartyl-tRNA(Asp) + AMP + Diphosphate  (cytosol)
   Genes: WP_004636286.1

580. L-aspartate transport via diffusion (extracellular to periplasm)
   L-Aspartate [extracellular space] <=> L-Aspartate [periplasm]

581. L-aspartate transport via ABC system (periplasm), EC 3.6.3.21
   ATP [cytosol] + H2O [cytosol] + L-Aspartate [periplasm] => ADP [cytosol] + L-Aspartate [cytosol] + H+ [cytosol] + Phosphate [cytosol]
   Genes: WP_112789848.1

582. ATP amine hydrolysis (spontaneous), EC 3.5.4.18, 3.5.4.17
   ATP + H+ + H2O => ITP + Ammonium  (cytosol)
   Genes: none (spontaneous)

583. Adentylate kinase (ITP)
   AMP + ITP <=> ADP + IDP  (cytosol)
   Genes: WP_003679368.1

584. Pyruvate kinase(5), EC 2.7.1.40
   H+ + IDP + Phosphoenolpyruvate => ITP + Pyruvate  (cytosol)

585. Beta glucosidase  methyl alpha D glucoside, EC 3.2.1.21
   H2O + Alpha Methyl D glucoside => D-Glucose + Methanol  (extracellular space)
   Genes: WP_143333121.1

586. Beta glucosidase, EC 3.2.1.21
   H2O + Beta Methylglucoside => D-Glucose + Methanol  (extracellular space)
   Genes: WP_143333121.1

587. 3',5'-bisphosphate nucleotidase, EC 3.1.3.7, 3.1.3.97
   H2O + Adenosine 3',5'-bisphosphate => AMP + Phosphate  (cytosol)

588. Benzoylsuccinyl-CoA thiolase
   CoA + 4 H+ + O-Succinylbenzoyl-CoA <=> Succinyl-CoA + Benzoyl-CoA  (cytosol)

589. Succinyl-coA reductase (NADPH), EC 1.2.1.76
   H+ + NADPH + Succinyl-CoA <=> CoA + NADP+ + Succinic semialdehyde  (cytosol)
   Genes: WP_016174279.1

590. Butyrate transport via proton symport, reversible
   Butyrate (n-C4:0) [extracellular space] + H+ [extracellular space] <=> Butyrate (n-C4:0) [cytosol] + H+ [cytosol]

591. Butyrate kinase, EC 2.7.2.7
   ATP + Butyrate (n-C4:0) => ADP + Butanoyl phosphate  (cytosol)

592. Benzoate transport (diffusion)
   Benzoate [extracellular space] <=> Benzoate [cytosol]
   Genes: none (spontaneous)

593. N-Benzoylglycine amidohydrolase, EC 3.5.1.32
   N-Benzoylglycine + H2O <=> Glycine + Benzoate  (cytosol)
   Genes: WP_004637038.1

594. Benzaldehyde dehydrogenase, EC 1.2.1.28, 1.2.1.29
   Benzaldehyde + H2O + NAD+ <=> 2 H+ + Benzoate + NADH  (cytosol)
   Genes: WP_016174279.1

595. Glycine reversible transport via proton symport
   Glycine [extracellular space] + H+ [extracellular space] <=> Glycine [cytosol] + H+ [cytosol]
   Genes: WP_143333386.1

596. glycine:tRNA(Gly) ligase (AMP-forming), EC 6.1.1.14
   TRNA(Gly) + ATP + Glycine => Glycyl-tRNA(Gly) + AMP + Diphosphate  (cytosol)
   Genes: WP_004636205.1

597. Fatty acid biosynthesis (n-C10:0)
   Acetoacetyl-ACP + 11 H+ + 3 Malonyl-[acyl-carrier protein] + 8 NADPH => 3 Acyl carrier protein + 3 CO2 + Decanoyl-ACP (n-C10:0ACP) + 4 H2O + 8 NADP+  (cytosol)
   Genes: WP_143333864.1 or (WP_143332978.1 and WP_143333864.1)

598. Fatty acid biosynthesis (n-C12:0)
   Acetoacetyl-ACP + 14 H+ + 4 Malonyl-[acyl-carrier protein] + 10 NADPH => 4 Acyl carrier protein + 4 CO2 + Dodecanoyl-ACP (n-C12:0ACP) + 5 H2O + 10 NADP+  (cytosol)
   Genes: WP_143332978.1

599. Fatty acid biosynthesis (n-C14:0)
   Acetoacetyl-ACP + 17 H+ + 5 Malonyl-[acyl-carrier protein] + 12 NADPH => 5 Acyl carrier protein + 5 CO2 + 6 H2O + Myristoyl-ACP (n-C14:0ACP) + 12 NADP+  (cytosol)
   Genes: WP_143332978.1

600. Fatty acid biosynthesis (n-C14:1)
   Acetoacetyl-ACP + 16 H+ + 5 Malonyl-[acyl-carrier protein] + 11 NADPH => 5 Acyl carrier protein + 5 CO2 + 6 H2O + 11 NADP+ + Cis-tetradec-7-enoyl-[acyl-carrier protein] (n-C14:1)  (cytosol)
   Genes: WP_143332978.1

601. Fatty acid biosynthesis (n-C16:0)
   Acetoacetyl-ACP + 20 H+ + 6 Malonyl-[acyl-carrier protein] + 14 NADPH => 6 Acyl carrier protein + 6 CO2 + 7 H2O + 14 NADP+ + Palmitoyl-ACP (n-C16:0ACP)  (cytosol)
   Genes: WP_143332978.1

602. Fatty acid biosynthesis (n-C16:1)
   Acetoacetyl-ACP + 19 H+ + 6 Malonyl-[acyl-carrier protein] + 13 NADPH => 6 Acyl carrier protein + 6 CO2 + 7 H2O + Cis-hexadec-9-enoyl-[acyl-carrier protein] (n-C16:1) + 13 NADP+  (cytosol)
   Genes: WP_143332978.1

603. Fatty acid biosynthesis (n-C18:1)
   Acetoacetyl-ACP + 22 H+ + 7 Malonyl-[acyl-carrier protein] + 15 NADPH => 7 Acyl carrier protein + 7 CO2 + 8 H2O + 15 NADP+ + Cis-octadec-11-enoyl-[acyl-carrier protein] (n-C18:1)  (cytosol)
   Genes: WP_143332978.1

604. Oligo-cellulose (6) transport via ABC system
   ATP [cytosol] + H2O [cytosol] + Cellulose (n=6 repeating units) [extracellular space] => ADP [cytosol] + H+ [cytosol] + Phosphate [cytosol] + Cellulose (n=6 repeating units) [cytosol]

605. Celluase
   2 H2O + Cellulose (n=6 repeating units) => 3 Cellobiose  (cytosol)

606. Beta-glucoside kinase
   ATP + H2O + Cellobiose => ADP + D-Glucose 6-phosphate + D-Glucose + H+  (cytosol)
   Genes: WP_111974119.1

607. Cellobiose transport via PEPPyr PTS
   Phosphoenolpyruvate [cytosol] + Cellobiose [extracellular space] => Pyruvate [cytosol] + 6pgg c [cytosol]
   Genes: (WP_004635730.1 and WP_143333169.1 and WP_143333576.1) or (WP_004635730.1 and WP_143333576.1 and WP_143333870.1) or (WP_004635730.1 and WP_111949164.1 and WP_143333169.1 and WP_143333173.1 and WP_143333576.1)

608. 6-phospho-beta-glucosidase
   H2O + 6pgg c => D-Glucose 6-phosphate + D-Glucose  (cytosol)

609. Cellobiose transport via PEP:Pyr PTS
   Phosphoenolpyruvate [cytosol] + Cellobiose [extracellular space] => Pyruvate [periplasm] + 6pgg c [cytosol]
   Genes: WP_111949152.1 or WP_111949914.1

610. Pyruvate transport via diffusion (extracellular to periplasm)
   Pyruvate [extracellular space] <=> Pyruvate [periplasm]

611. L-Cysteinylglycine (Cys-Gly) transport via ABC system (periplasm)
   ATP [cytosol] + H2O [cytosol] + Cys-Gly [periplasm] => ADP [cytosol] + Cys-Gly [cytosol] + H+ [cytosol] + Phosphate [cytosol]
   Genes: WP_004636556.1 or (WP_004636556.1 and WP_143332989.1 and WP_143333135.1) or (WP_004636556.1 and WP_143332989.1 and WP_143333136.1)

612. Choline transport via ABC system
   ATP [cytosol] + H2O [cytosol] + Choline [extracellular space] => ADP [cytosol] + Choline [cytosol] + H+ [cytosol] + Phosphate [cytosol]
   Genes: WP_143333602.1 or (WP_112767289.1 and WP_112789874.1 and WP_112789875.1) or (WP_112767289.1 and WP_112789874.1 and WP_112789875.1 and WP_143333281.1)

613. Choline transport via proton symport
   Choline [extracellular space] + H+ [extracellular space] <=> Choline [cytosol] + H+ [cytosol]

614. Choline sulfate transport in via ABC system
   ATP [cytosol] + H2O [cytosol] + Choline sulfate [extracellular space] => ADP [cytosol] + H+ [cytosol] + Phosphate [cytosol] + Choline sulfate [cytosol]
   Genes: WP_112767289.1 and WP_112789874.1 and WP_112789875.1 and WP_143333281.1

615. CHOLINE-SULFATASE-RXN, EC 3.1.6.6
   H2O + Choline sulfate => Choline + H+ + Sulfate  (cytosol)

616. Sulfate adenyltransferase, EC 2.7.7.4
   ATP + GTP + H2O + Sulfate => Adenosine 5'-phosphosulfate + GDP + Phosphate + Diphosphate  (cytosol)
   Genes: WP_004635545.1 or WP_004635547.1

617. Chloride (Cl-1) transport via diffusion (extracellular to periplasm)
   Chloride [extracellular space] <=> Chloride [periplasm]

618. Chloride transport out via proton antiport (2:1) (periplasm)
   H+ [cytosol] + 2 Chloride [periplasm] => 2 Chloride [cytosol] + H+ [periplasm]
   Genes: WP_143333375.1

619. CO2 transporter via diffusion
   CO2 [extracellular space] <=> CO2 [cytosol]
   Genes: none (spontaneous)

620. Cobalt transport via ABC system
   ATP [cytosol] + H2O [cytosol] + Co2+ [extracellular space] => ADP [cytosol] + Co2+ [cytosol] + H+ [cytosol] + Phosphate [cytosol]
   Genes: WP_004635457.1 or (WP_143333650.1 and WP_143333651.1) or (WP_112779022.1 and WP_112789811.1 and WP_143333043.1)

621. L-carnitine transport via ABC system
   ATP [cytosol] + H2O [cytosol] + L-Carnitine [extracellular space] => ADP [cytosol] + L-Carnitine [cytosol] + H+ [cytosol] + Phosphate [cytosol]
   Genes: WP_143333602.1 or (WP_112767289.1 and WP_112789874.1 and WP_112789875.1) or (WP_112767289.1 and WP_112789874.1 and WP_112789875.1 and WP_143333281.1)

622. L-carnitine outward transport (H+ antiport)
   L-Carnitine [periplasm] + H+ [periplasm] <=> L-Carnitine [cytosol] + H+ [cytosol]

623. L-carnitine transport via diffusion (extracellular to periplasm)
   L-Carnitine [extracellular space] <=> L-Carnitine [periplasm]

624. Carnitine/butyrobetaine antiporter (periplasm)
   Gamma-butyrobetaine [cytosol] + L-Carnitine [periplasm] => L-Carnitine [cytosol] + Gamma-butyrobetaine [periplasm]

625. Gamma-butyrobetaine transport via diffusion (extracellular to periplasm)
   Gamma-butyrobetaine [extracellular space] <=> Gamma-butyrobetaine [periplasm]

626. L-carnitine transport via ABC system (periplasm)
   ATP [cytosol] + H2O [cytosol] + L-Carnitine [periplasm] => ADP [cytosol] + L-Carnitine [cytosol] + H+ [cytosol] + Phosphate [cytosol]
   Genes: WP_081476610.1

627. Cytidine transport via diffusion (extracellular to periplasm)
   Cytidine [extracellular space] <=> Cytidine [periplasm]

628. DAPNH4T
   LL-2,6-Diaminoheptanedioate + 2-Oxoglutarate => L-Glutamate + H+ + H2O + 2,3,4,5-Tetrahydrodipicolinate  (cytosol)

629. Dextrin transport in via proton symport
   H+ [extracellular space] + Dextrin [extracellular space] => H+ [cytosol] + Dextrin [cytosol]

630. Maltodextrin glucosidase  dextrin
   2 H2O + Dextrin => 2 D-Glucose  (cytosol)
   Genes: WP_143333789.1

631. Dihydroneopterin aldolase
   Dihydroneopterin => Glycolaldehyde + 2 Amino 4 hydroxy 6 hydroxymethyl 7 8 dihydropteridine  (cytosol)
   Genes: WP_143333001.1 or WP_143333017.1

632. 2-amino-4-hydroxy-6-hydroxymethyldihydropteridine diphosphokinase
   ATP + 2 Amino 4 hydroxy 6 hydroxymethyl 7 8 dihydropteridine => AMP + H+ + 2 Amino 4 hydroxy 6 hydroxymethyl 7 8 dihydropteridine diphosphate  (cytosol)
   Genes: WP_143333017.1

633. Dihydoorotic acid dehydrogenase  irreversible, EC 1.3.99.11
   (S)-Dihydroorotate + O2 => Hydrogen peroxide + Orotate  (cytosol)
   Genes: WP_143333908.1

634. 4,5-dihydroxy-2,3-pentanedione cyclization (spontaneous)
   4,5-dihydroxy-2,3-pentanedione => H2O + 4-hydroxy-5-methyl-3(2H)-furanone  (cytosol)
   Genes: none (spontaneous)

635. Dipeptide transport via ABC system  cgly
   ATP [cytosol] + H2O [cytosol] + Cys-Gly [extracellular space] => ADP [cytosol] + Cys-Gly [cytosol] + H+ [cytosol] + Phosphate [cytosol]
   Genes: WP_143333049.1 and WP_143333050.1 and WP_143333051.1 and WP_143333863.1

636. 2,3-diketo-5-methylthio-1-phosphopentane degradation reaction
   H2O + O2 + 2,3-diketo-5-methylthio-1-phosphopentane => Formate + 2 H+ + Phosphate + 2-keto-4-methylthiobutyrate  (cytosol)

637. Formate transport out via proton antiport
   Formate [cytosol] + H+ [extracellular space] => H+ [cytosol] + Formate [extracellular space]
   Genes: WP_142970611.1

638. Formate transport in via proton symport
   Formate [extracellular space] + H+ [extracellular space] => Formate [cytosol] + H+ [cytosol]
   Genes: WP_142970611.1

639. GAR transformylase-T, EC 2.1.2.-
   ATP + Formate + N1-(5-Phospho-D-ribosyl)glycinamide => ADP + N2-Formyl-N1-(5-phospho-D-ribosyl)glycinamide + H+ + Phosphate  (cytosol)

640. Phosphoribosylformylglycinamidine synthase, EC 6.3.5.3
   ATP + N2-Formyl-N1-(5-phospho-D-ribosyl)glycinamide + L-Glutamine + H2O => ADP + 2-(Formamido)-N1-(5-phospho-D-ribosyl)acetamidine + L-Glutamate + H+ + Phosphate  (cytosol)
   Genes: WP_143333109.1

641. Phosphoribosylaminoimidazole synthetase, EC 6.3.3.1
   ATP + 2-(Formamido)-N1-(5-phospho-D-ribosyl)acetamidine => ADP + 5-amino-1-(5-phospho-D-ribosyl)imidazole + H+ + Phosphate  (cytosol)

642. Phosphoribosylaminoimidazole carboxylase  ATP dependent
   5-amino-1-(5-phospho-D-ribosyl)imidazole + ATP + CO2 + H2O => 5-amino-1-(5-phospho-D-ribosyl)imidazole-4-carboxylate + ADP + 2 H+ + Phosphate  (cytosol)
   Genes: WP_143333498.1

643. Phosphoribosylformylglycinamidine synthase, EC 6.3.5.3
   ATP + N2-Formyl-N1-(5-phospho-D-ribosyl)glycinamide + L-Glutamine + H2O => ADP + 2-(Formamido)-N1-(5-phospho-D-ribosyl)acetamidine + L-Glutamate + 2 H+ + Phosphate  (cytosol)
   Genes: WP_112778763.1 and WP_143333109.1

644. D lactate transport via proton symport
   H+ [extracellular space] + D-Lactate [extracellular space] <=> H+ [cytosol] + D-Lactate [cytosol]

645. Glyoxalase III, EC 4.2.1.130
   H2O + Methylglyoxal <=> D-Lactate + H+  (cytosol)
   Genes: WP_004634873.1

646. Deoxyribose transport via ABC system
   ATP [cytosol] + H2O [cytosol] + Deoxyribose [extracellular space] => ADP [cytosol] + H+ [cytosol] + Phosphate [cytosol] + Deoxyribose [cytosol]
   Genes: WP_143333881.1

647. D-serine transport via proton symport
   H+ [extracellular space] + D-Serine [extracellular space] <=> H+ [cytosol] + D-Serine [cytosol]
   Genes: WP_143333386.1

648. Enoyl-[acyl-carrier-protein] reductase (NADH) (n-C10:0), EC 2.3.1.-
   H+ + NADH + Trans-Dec-2-enoyl-[acyl-carrier protein] => Decanoyl-ACP (n-C10:0ACP) + NAD+  (cytosol)
   Genes: WP_143333035.1

649. Enoyl-[acyl-carrier-protein] reductase (NADH) (n-C12:0), EC 2.3.1.-
   H+ + NADH + Trans-Dodec-2-enoyl-[acyl-carrier protein] => Dodecanoyl-ACP (n-C12:0ACP) + NAD+  (cytosol)
   Genes: WP_143333035.1

650. Enoyl-[acyl-carrier-protein] reductase (NADH) (n-C14:0), EC 2.3.1.-
   H+ + NADH + Trans-Tetradec-2-enoyl-[acyl-carrier protein] => Myristoyl-ACP (n-C14:0ACP) + NAD+  (cytosol)
   Genes: WP_143333035.1

651. Enoyl-[acyl-carrier-protein] reductase (NADH) (n-C16:0), EC 1.3.1.9
   H+ + NADH + Trans-Hexadec-2-enoyl-[acyl-carrier protein] => NAD+ + Palmitoyl-ACP (n-C16:0ACP)  (cytosol)
   Genes: WP_143333035.1

652. Enoyl-[acyl-carrier-protein] reductase (NADH) (n-C18:0), EC 1.3.1.9
   H+ + NADH + Trans-octadec-2-enoyl-[acyl-carrier protein] => NAD+ + Octadecanoyl-ACP (n-C18:0ACP)  (cytosol)
   Genes: WP_143333035.1

653. Enoyl-[acyl-carrier-protein] reductase (NADH) (n-C6:0), EC 2.3.1.-
   H+ + NADH + Trans-Hex-2-enoyl-[acyl-carrier protein] => Hexanoyl-ACP (n-C6:0ACP) + NAD+  (cytosol)
   Genes: WP_143333035.1

654. 3-oxoacyl-[acyl-carrier-protein] synthase (n-C8:0), EC 2.3.1.86
   H+ + Hexanoyl-ACP (n-C6:0ACP) + Malonyl-[acyl-carrier protein] => 3-Oxooctanoyl-[acyl-carrier protein] + Acyl carrier protein + CO2  (cytosol)
   Genes: WP_143333037.1

655. Enoyl-[acyl-carrier-protein] reductase (NADH) (n-C8:0), EC 2.3.1.-
   H+ + NADH + Trans-Oct-2-enoyl-[acyl-carrier protein] => NAD+ + Octanoyl-ACP (n-C8:0ACP)  (cytosol)
   Genes: WP_143333035.1

656. Ethanolamine transport via diffusion  extracellular
   Ethanolamine [extracellular space] <=> Ethanolamine [cytosol]

657. Fatty-acid-CoA thioesterase (octanoate)
   H2O + Octanoyl-CoA (n-C8:0CoA) => CoA + H+ + Octanoate (n-C8:0)  (cytosol)

658. Fatty-acid-CoA ligase (hexanoate transport via vectoral Co-A coupling)
   ATP [cytosol] + CoA [cytosol] + H+ [periplasm] + Hexanoate (n-C6:0) [periplasm] => AMP [cytosol] + H+ [cytosol] + Hexanoyl-CoA (n-C6:0CoA) [cytosol] + Diphosphate [cytosol]
   Genes: WP_112778780.1

659. Acyl-CoA dehydrogenase (hexanoyl-CoA), EC 1.3.99.3
   FAD + Hexanoyl-CoA (n-C6:0CoA) <=> FADH2 + Trans-Hex-2-enoyl-CoA  (cytosol)

660. Fatty-acid-CoA thioesterase (hexanoate)
   H2O + Hexanoyl-CoA (n-C6:0CoA) => CoA + H+ + Hexanoate (n-C6:0)  (cytosol)

661. Hexanoate transport via proton symport, reversible (periplasm)
   H+ [periplasm] + Hexanoate (n-C6:0) [periplasm] <=> H+ [cytosol] + Hexanoate (n-C6:0) [cytosol]

662. Formaldehyde transport via diffusion (extracellular to periplasm)
   Formaldehyde [extracellular space] <=> Formaldehyde [periplasm]

663. Formaldehyde transport via diffusion (periplasm)
   Formaldehyde [periplasm] <=> Formaldehyde [cytosol]
   Genes: none (spontaneous)

664. Iron (III) transport via ABC system (periplasm to cytoplasm), EC 3.6.3.30
   ATP [cytosol] + H2O [cytosol] + Fe3+ [periplasm] => ADP [cytosol] + Fe3+ [cytosol] + H+ [cytosol] + Phosphate [cytosol]
   Genes: WP_143333450.1 or (WP_111952125.1 and WP_143333450.1)

665. Fe-enterobactin transport via ton system (extracellular)
   Fe-enterobactin [extracellular space] + H+ [periplasm] => H+ [cytosol] + Fe-enterobactin [periplasm]

666. Fe-enterobactin transport via ABC system (periplasm), EC 3.6.3.34
   ATP [cytosol] + H2O [cytosol] + Fe-enterobactin [periplasm] => ADP [cytosol] + Fe-enterobactin [cytosol] + H+ [cytosol] + Phosphate [cytosol]
   Genes: WP_143333763.1

667. Enterochelin Esterase (Fe containing)
   Fe-enterobactin + 3 H2O => 3 2,3-dihydroxybenzoylserine + Fe3+ + 3 H+  (cytosol)
   Genes: WP_143333733.1

668. Fe-enterobactin reduction (Fe(III)-unloading)
   2 Fe-enterobactin + Reduced riboflavin => 2 Enterochelin + 2 Fe2+ + 2 H+ + Riboflavin  (cytosol)

669. Quinon:iron (III) oxidoreductase
   2 Fe3+ [extracellular space] + Ubiquinol [cytosol] => 2 Fe2+ [extracellular space] + 2 H+ [extracellular space] + Ubiquinone [cytosol]

670. Iron (II) transport via ABC system
   ATP [cytosol] + H2O [cytosol] + Fe2+ [extracellular space] => ADP [cytosol] + Fe2+ [cytosol] + H+ [cytosol] + Phosphate [cytosol]
   Genes: WP_143332987.1 or WP_143333426.1 or WP_143333591.1

671. FLDO
   Reduced FMN + NADP+ => FMN + H+ + NADPH  (cytosol)
   Genes: WP_004634775.1

672. D-fructose transport via PEP:Pyr PTS
   Phosphoenolpyruvate [cytosol] + D-Fructose [extracellular space] => D-Fructose 1-phosphate [cytosol] + Pyruvate [cytosol]
   Genes: WP_143333641.1 or (WP_004635730.1 and WP_111949770.1 and WP_143333576.1) or (WP_004635730.1 and WP_143333576.1 and WP_143333641.1)

673. Fructose-1-phosphate kinase, EC 2.7.1.56
   ATP + D-Fructose 1-phosphate => ADP + D-Fructose 1,6-bisphosphate + H+  (cytosol)
   Genes: WP_112789575.1

674. Fructose transport via PEP:Pyr PTS (f6p generating)
   Phosphoenolpyruvate [cytosol] + D-Fructose [extracellular space] => D-Fructose 6-phosphate [cytosol] + Pyruvate [cytosol]
   Genes: WP_004635090.1 and WP_077863152.1 and WP_111949770.1

675. D-fructose transport via diffusion (extracellular to periplasm)
   D-Fructose [extracellular space] <=> D-Fructose [periplasm]

676. Fructose transport via PEP:Pyr PTS (f6p generating) (periplasm)
   Phosphoenolpyruvate [cytosol] + D-Fructose [periplasm] => D-Fructose 6-phosphate [cytosol] + Pyruvate [cytosol]
   Genes: (WP_004635090.1 and WP_111949770.1) or (WP_004635090.1 and WP_077863152.1 and WP_111949770.1)

677. D-fructuronate transport via proton symport, reversible (periplasm)
   D-Fructuronate [periplasm] + H+ [periplasm] <=> D-Fructuronate [cytosol] + H+ [cytosol]
   Genes: WP_143333126.1

678. Glycero-3-phosphocholine transport via diffusion (extracellular to periplasm)
   Sn-Glycero-3-phosphocholine [extracellular space] <=> Sn-Glycero-3-phosphocholine [periplasm]

679. Sn-glycerol-3-phosphocholine transport via ABC system (periplasm)
   ATP [cytosol] + H2O [cytosol] + Sn-Glycero-3-phosphocholine [periplasm] => ADP [cytosol] + Sn-Glycero-3-phosphocholine [cytosol] + H+ [cytosol] + Phosphate [cytosol]
   Genes: WP_111951413.1 or (WP_077862859.1 and WP_111951413.1) or (WP_111951413.1 and WP_143333162.1)

680. Glycero-3-phospho-1-inositol transport via diffusion (extracellular to periplasm)
   Sn-Glycero-3-phospho-1-inositol [extracellular space] <=> Sn-Glycero-3-phospho-1-inositol [periplasm]

681. Sn-glycerol-3-phosphoethanolamine transport via ABC system (periplasm)
   ATP [cytosol] + H2O [cytosol] + Sn-Glycero-3-phospho-1-inositol [periplasm] => ADP [cytosol] + Sn-Glycero-3-phospho-1-inositol [cytosol] + H+ [cytosol] + Phosphate [cytosol]
   Genes: WP_111951413.1 or (WP_077862859.1 and WP_111951413.1) or (WP_111951413.1 and WP_143333162.1)

682. Glycerophosphodiester phosphodiesterase (Glycerophosphoinositol), EC 3.1.4.44
   Sn-Glycero-3-phospho-1-inositol + H2O => Glycerol 3-phosphate + H+ + Myo-Inositol  (cytosol)
   Genes: WP_143333256.1

683. Ketoinositol reductase
   Myo-Inositol + NADP+ <=> H+ + NADPH + 2-Inosose  (cytosol)
   Genes: WP_143333739.1

684. Inositol catabolic reactions  lumped
   ATP + 2-Inosose => ADP + Dihydroxyacetone phosphate + 2 H+ + Malonate semialdehyde  (cytosol)
   Genes: WP_004634742.1

685. Methylmalonate-semialdehyde dehydrogenase (malonic semialdehyde), EC 1.2.1, 1.2.1.18, 1.2.1.27
   CoA + Malonate semialdehyde + NAD+ => Acetyl-CoA + CO2 + NADH  (cytosol)
   Genes: WP_016174279.1

686. Glycerophosphserine transport via diffusion (extracellular to periplasm)
   Glycerophosphoserine [extracellular space] <=> Glycerophosphoserine [periplasm]

687. Sn-glycerol-3-phosphoserine transport via ABC system (periplasm)
   ATP [cytosol] + H2O [cytosol] + Glycerophosphoserine [periplasm] => ADP [cytosol] + Glycerophosphoserine [cytosol] + H+ [cytosol] + Phosphate [cytosol]
   Genes: WP_111951413.1 or (WP_077862859.1 and WP_111951413.1) or (WP_111951413.1 and WP_143333162.1)

688. Glycerophosphodiester phosphodiesterase (Glycerophosphoserine), EC 3.1.4.46
   Glycerophosphoserine + H2O => Glycerol 3-phosphate + H+ + L-Serine  (cytosol)
   Genes: WP_143333256.1

689. D-galactose transport via ABC system, EC 3.6.3.17
   ATP [cytosol] + H2O [cytosol] + D-Galactose [extracellular space] => ADP [cytosol] + D-Galactose [cytosol] + H+ [cytosol] + Phosphate [cytosol]
   Genes: WP_143333881.1

690. Galactitol transport via PEP:Pyr PTS
   Phosphoenolpyruvate [cytosol] + Galactitol [extracellular space] => Galactitol 1-phosphate [cytosol] + Pyruvate [cytosol]
   Genes: WP_004635685.1 and WP_143333119.1 and WP_143333869.1

691. D-glucosamine transport via PEP:Pyr PTS
   Phosphoenolpyruvate [cytosol] + D-Glucosamine [extracellular space] => D-Glucosamine 6-phosphate [cytosol] + Pyruvate [cytosol]
   Genes: (WP_004635730.1 and WP_143333576.1) or (WP_004635090.1 and WP_077863152.1 and WP_111949770.1)

692. D-glucosamine transport via diffusion (extracellular to periplasm)
   D-Glucosamine [extracellular space] <=> D-Glucosamine [periplasm]

693. D-glucosamine transport via PEP:Pyr PTS (periplasm)
   Phosphoenolpyruvate [cytosol] + D-Glucosamine [periplasm] => D-Glucosamine 6-phosphate [cytosol] + Pyruvate [cytosol]
   Genes: (WP_004635090.1 and WP_111949770.1) or (WP_004635090.1 and WP_077863152.1 and WP_111949770.1)

694. Gamma butyrobetaine transport in via ABC system
   ATP [cytosol] + H2O [cytosol] + Gamma-butyrobetaine [extracellular space] => ADP [cytosol] + Gamma-butyrobetaine [cytosol] + H+ [cytosol] + Phosphate [cytosol]
   Genes: WP_112767289.1 and WP_112789874.1 and WP_112789875.1 and WP_143333281.1

695. Guanosine 3'-diphosphate 5'-triphosphate 3'-diphosphatase, EC 3.1.7.2
   Guanosine 3'-diphosphate 5'-triphosphate + H2O => GTP + Diphosphate  (cytosol)

696. D-gluconate transport via proton symport, reversible
   D-Gluconate [extracellular space] + H+ [extracellular space] <=> D-Gluconate [cytosol] + H+ [cytosol]
   Genes: WP_143333126.1

697. D-gluconate transport via proton symport, reversible (periplasm)
   D-Gluconate [periplasm] + H+ [periplasm] <=> D-Gluconate [cytosol] + H+ [cytosol]
   Genes: WP_143333126.1

698. Glycogen synthase (ADPGlc), EC 2.4.1.21
   ADPglucose => ADP + Glycogen + H+  (cytosol)
   Genes: WP_143333458.1

699. 1,4-alpha-glucan branching enzyme (glycogen -> bglycogen), EC 2.4.1.18
   Glycogen => Branching glycogen  (cytosol)
   Genes: WP_143333460.1

700. Glycogen phosphorylase, EC 2.4.1.1
   Branching glycogen + Phosphate => D-Glucose 1-phosphate  (cytosol)
   Genes: WP_143333457.1

701. Glycogen debranching enzyme (bglycogen -> glycogen), EC 2.4.1.18
   Branching glycogen => Glycogen  (cytosol)
   Genes: WP_012447331.1

702. Glycogen phosphorylase
   Glycogen + Phosphate => D-Glucose 1-phosphate  (cytosol)
   Genes: WP_143333457.1 or WP_143333460.1

703. D-glucuronate transport via proton symport, reversible
   D-Glucuronate [extracellular space] + H+ [extracellular space] <=> D-Glucuronate [cytosol] + H+ [cytosol]

704. L-glutamine transport via ABC system, EC 3.6.3.21
   ATP [cytosol] + H2O [cytosol] + L-Glutamine [extracellular space] => ADP [cytosol] + L-Glutamine [cytosol] + H+ [cytosol] + Phosphate [cytosol]
   Genes: WP_143333763.1

705. L-glutamine transport via diffusion (extracellular to periplasm)
   L-Glutamine [extracellular space] <=> L-Glutamine [periplasm]

706. L-glutamine transport via ABC system (periplasm), EC 3.6.3.21
   ATP [cytosol] + H2O [cytosol] + L-Glutamine [periplasm] => ADP [cytosol] + L-Glutamine [cytosol] + H+ [cytosol] + Phosphate [cytosol]
   Genes: WP_143333064.1 or WP_143333763.1

707. L-glutamate transport via ABC system, EC 3.6.3.21
   ATP [cytosol] + H2O [cytosol] + L-Glutamate [extracellular space] => ADP [cytosol] + L-Glutamate [cytosol] + H+ [cytosol] + Phosphate [cytosol]
   Genes: WP_112789848.1 or WP_143333763.1

708. L-glutamate transport via ABC system (periplasm), EC 3.6.3.21
   ATP [cytosol] + H2O [cytosol] + L-Glutamate [periplasm] => ADP [cytosol] + L-Glutamate [cytosol] + H+ [cytosol] + Phosphate [cytosol]
   Genes: WP_112789848.1

709. Na+/glutamate symport
   L-Glutamate [extracellular space] + Sodium [extracellular space] => L-Glutamate [cytosol] + Sodium [cytosol]
   Genes: WP_143333586.1

710. Glycine betaine transport via ABC system
   ATP [cytosol] + H2O [cytosol] + Glycine betaine [extracellular space] => ADP [cytosol] + Glycine betaine [cytosol] + H+ [cytosol] + Phosphate [cytosol]
   Genes: WP_143333602.1 or (WP_112767289.1 and WP_112789874.1 and WP_112789875.1) or (WP_112767289.1 and WP_112789874.1 and WP_112789875.1 and WP_143333281.1)

711. Glycine betaine transport via proton symport, reversible
   Glycine betaine [extracellular space] + H+ [extracellular space] <=> Glycine betaine [cytosol] + H+ [cytosol]

712. Sn-Glycerol 3-phosphate transport via ABC system, EC 3.6.3.20
   ATP [cytosol] + H2O [cytosol] + Glycerol 3-phosphate [extracellular space] => ADP [cytosol] + Glycerol 3-phosphate [cytosol] + H+ [cytosol] + Phosphate [cytosol]
   Genes: WP_111951413.1 or WP_143333162.1 or (WP_004635502.1 and WP_077862964.1 and WP_077863087.1 and WP_111948808.1)

713. Glycolate transport via proton symport, reversible
   Glycolate [extracellular space] + H+ [extracellular space] <=> Glycolate [cytosol] + H+ [cytosol]

714. Guanosine transport via diffusion (extracellular to periplasm)
   Guanosine [extracellular space] <=> Guanosine [periplasm]

715. GTHPe_1
   Oxidized glutathione + 2 H2O <=> 2 Reduced glutathione + Hydrogen peroxide  (extracellular space)
   Genes: WP_112787496.1